# mmu-miR-5132-5p

Organism: Mus musculus
Source: miRTarBase
Content: experimentally tested microRNA to target interactions; genes are those of the organism named

Weak evidence from HITS-CLIP, PMID 23597149 (1):
- Mafb (MAF bZIP transcription factor B)
